Kinetic measurements of one enzymatic reaction
Arabidopsis thaliana: jasmonoyl-L-amino acid ligase (EC 6.3.2.52), GH3.15 (Q8GZ29). Source: Arabidopsis thaliana GH3.15 acyl acid amido synthetase has a highly specific substrate preference for the auxin precursor indole-3-butyric acid (PMID 29462792).
  - forward direction; cofactor Mg2+; rate law Michaelis-Menten; recombinant; concentration((-)-Jasmonic acid) 0 to 0.01 M, concentration(unknown compound) 0.05 mg/ml, concentration(Mg2+) 0.003 M, Km((-)-Jasmonic acid) 0.00112 ± 7.2e-05 M, kcat 0.07333 ± 0.001667 s^-1, kcat/Km((-)-Jasmonic acid) 65 M^-1 s^-1, concentration(Glutamine) 0.025 M, concentration(ATP) 0.001 M
  - forward direction; cofactor Mg2+; rate law Michaelis-Menten; recombinant; Km(Glutamine) 0.00253 ± 0.00016 M, kcat 0.06667 ± 0.001667 s^-1, concentration(unknown compound) 0.05 mg/ml, concentration(Mg2+) 0.003 M, concentration(ATP) 0.001 M, concentration((-)-Jasmonic acid) 0.01 M, kcat/Km(Glutamine) 26 M^-1 s^-1, concentration(Glutamine) 0 to 0.01 M

Reaction: ATP + Glutamine + (-)-Jasmonic acid <-> Diphosphate + AMP + Jasmonoyl-glutamine (SABIO-RK)